MNXR166741: reaction in the MetaNetX namespace

Reaction: reduced [NADPH--hemoprotein reductase] + ent-isokaurene + O2 = oxidized [NADPH--hemoprotein reductase] + ent-isokauren-2beta-ol + H2O
Not balanced or not checked.

The same reaction in each source database:
- Rhea 31947: ent-isokaurene + reduced [NADPH--hemoprotein reductase] + O2 = ent-isokauren-2beta-ol + oxidized [NADPH--hemoprotein reductase] + H2O + H(+)
